Pathway figure: Relationship between DEGs and the MAPK pathway was elucidated using WikiPathways software
Paper: Bioinformatics and experimental validation of MAPK pathway activation in diabetic kidney disease induced by glucose variability. Sujuan Li, et al. J Genet Eng Biotechnol. 2025 Dec;23(4). PMC12590137, F16
Automatic matches of the figure's words to Homo sapiens gene names (unchecked): ZYX, VASP, VCL, TNS1, CRK, SRC, CSK, RAP1B, CDC42, PXN, RAC1, ILK, CAPNS1, VAV2, RAC2, PTK2, VAV3, RAC3, PDPK1, PIK3R2, CAV2, MIR34C, AKT1, AKT2, AKT3, CAV3, SHC1, SHC3, RHO, GRB2, ROCK2, MYLK2, HRAS, MAPK4, MAP2K3, MAPK6, MAPK7, MAP2K6, MAPK12

Caption: The relationship between DEGs and the MAPK pathway was elucidated using WikiPathways software. The two differentially expressed genes shown in the image are TYROBP and ITGB2, with the regulatory signals highlighted in red. (For interpretation of the references to colour in this figure legend, the reader is referred to the web version of this article.)
